Kinetic measurements of one enzymatic reaction
Rattus norvegicus: cysteine transaminase (EC 2.6.1.3), Got1 (P13221). Source: Purification and characterization of cysteine aminotransferase from rat liver cytosol (PMID 7113743).
  forward direction; tissue liver; cofactor Pyridoxal phosphate

Reaction: L-Cysteine + 2-Oxoglutarate <-> L-Glutamate + 3-Mercaptopyruvate (SABIO-RK)